MNXR184541: reaction in the MetaNetX namespace

Reaction: CPD-20904 (MNXM1091458) + RH (MNXM730255) = CPD-20918 (MNXM744325)
Not balanced or not checked.
Compounds:
- CPD-20904 (MNXM1091458; seedM:cpd37031), C62H87CoN13O14P*, charge -1, SMILES [*].CC1=C(C)C=C2C(=C1)N=CN2[C@H]1O[C@H](CO)[C@@H](OP(=O)([O-])O[C@H](C)CNC(=O)CC[C@@]2(C)C3=C(C)C4=[N+]5C(=CC6=C(CCC(N)=O)[C@](C)(CC(N)=O)C7=C(C)C8=[N+]9[C@@](C)([C@@H]([C@@H]2CC(N)=O)N3[Co-2]59N67)[C@@](C)(CC(N)=O)[C@@H]8CCC(N)=O)C(C)(C)[C@@H]4CCC(N)=O)[C@H]1O
- RH (MNXM730255; seedM:cpd11855), *, charge 0, SMILES [*]
- CPD-20918 (MNXM744325; seedM:cpd36940), C62H87CoN13O14P*2, charge -1, SMILES [*].[*].CC1=C(C)C=C2C(=C1)N=CN2[C@H]1O[C@H](CO)[C@@H](OP(=O)([O-])O[C@H](C)CNC(=O)CC[C@@]2(C)C3=C(C)C4=[N+]5C(=CC6=C(CCC(N)=O)[C@](C)(CC(N)=O)C7=C(C)C8=[N+]9[C@@](C)([C@@H]([C@@H]2CC(N)=O)N3[Co-2]59N67)[C@@](C)(CC(N)=O)[C@@H]8CCC(N)=O)C(C)(C)[C@@H]4CCC(N)=O)[C@H]1O

The same reaction in each source database:
- ModelSEED rxn42319: CPD-20918 = RH + CPD-20904
